Taffi2014 - Extension of metabolic reconstruction of Pseudomonas putida KT2440 with aerobic pathway of PCBs degradation (BioModels MODEL1407250000): Urea cycle/amino group metabolism
Organism: Pseudomonas putida
11 reactions and 14 genes.

1. acetylornithine deacetylase (ACODA), EC 3.5.1.16
   N2-Acetyl-L-ornithine + H2O -> Acetate + Ornithine  (cytoplasm)
   Genes: PP_5186

2. ornithine carbamoyltransferase (OCBT), EC 2.1.3.3
   Carbamoyl phosphate + Ornithine <-> L-Citrulline + H+ + Phosphate  (cytoplasm)
   Genes: (PP_1000) or (PP_1079)
   Evidence: PMID 12634339

3. Ornithine Decarboxylase (ORNDC), EC 4.1.1.17
   H+ + Ornithine -> CO2 + Putrescine  (cytoplasm)
   Genes: PP_0864
   Evidence: PMID 12634339

4. ornithine transacetylase (ORNTAC), EC 2.3.1.35
   N2-Acetyl-L-ornithine + L-Glutamate <-> N-Acetyl-L-glutamate + Ornithine  (cytoplasm)
   Genes: PP_1346

5. acetylglutamate kinase (ACGK), EC 2.7.2.8
   N-Acetyl-L-glutamate + ATP -> N-Acetyl-L-glutamyl 5-phosphate + ADP  (cytoplasm)
   Genes: PP_5289

6. N-acetyl-g-glutamyl-phosphate reductase (AGPR), EC 1.2.1.38
   N-Acetyl-L-glutamate 5-semialdehyde + NADP+ + Phosphate <-> N-Acetyl-L-glutamyl 5-phosphate + H+ + NADPH  (cytoplasm)
   Genes: PP_3633

7. acetylornithine transaminase (ACOTA), EC 2.6.1.11
   N2-Acetyl-L-ornithine + 2-Oxoglutarate <-> N-Acetyl-L-glutamate 5-semialdehyde + L-Glutamate  (cytoplasm)
   Genes: PP_4481

8. N-acetylglutamate synthase (ACGS), EC 2.3.1.1
   Acetyl-CoA + L-Glutamate -> N-Acetyl-L-glutamate + CoA + H+  (cytoplasm)
   Genes: (PP_5185) or (PP_1346)

9. glutamate 5-kinase (GLU5K), EC 2.7.2.11
   ATP + L-Glutamate -> ADP + L-Glutamate 5-phosphate  (cytoplasm)
   Genes: PP_0691
   Evidence: PMID 12534463

10. agmatinase (AGMT), EC 3.5.3.11
   Agmatine + H2O -> Putrescine + Urea  (cytoplasm)
   Genes: PP_2196
   Evidence: PMID 12634339

11. urease (UREA), EC 3.5.1.5
   H2O + 2 H+ + Urea -> CO2 + 2 Ammonium  (cytoplasm)
   Genes: PP_2843 and PP_2844 and PP_2845
   Evidence: PMID 12534463

Genes: PP_5289, PP_5185, PP_1346, PP_5186, PP_4481, PP_2196, PP_3633, PP_0691, PP_1000, PP_1079, PP_0864, PP_2843, PP_2844, PP_2845